Drug: Cethexonium bromide
KEGG drug D07737
Also called: Biocidan (TN)

## Properties
* Formula: C24H50NO. Br
* Exact mass: 447.3076
* Mol weight: 448.56

## Efficacy
* Antiseptic, Disinfectant

## Classification
* Anatomical Therapeutic Chemical (ATC) classification > S SENSORY ORGANS > S01 OPHTHALMOLOGICALS > S01A ANTIINFECTIVES > S01AX Other antiinfectives > S01AX26 Cethexonium

## Comment
* Quaternary ammonium compound
* ATC code: S01AX26

## Cross-references
* CAS: 1794-74-7
* PubChem: 51092033
* LigandBox: D07737
* J-GLOBAL: J244.844K
